Ribosomal-protein-alanine acetyltransferase_ (rimJ, b1066, UniProt P0A948); also called Acetylating enzyme for N-terminal of ribosomal protein S5

Organism: Escherichia coli K-12 MG1655
EC: 2.3.1.267
Location: Cytoplasm
General function: Involved in N-acetyltransferase activity
Specific function: This enzyme acetylates the N-terminal alanine of ribosomal protein S5. Plays also a role in the temperature regulation of pap pilin transcription

Reactions:
Acetyl-CoA + Ribosomal-protein L-alanine <=> Coenzyme A + Ribosomal-protein N-acetyl-L-alanine

Metabolites:
Acetyl-CoA

Gene Ontology:
Function: acetyltransferase activity; acyltransferase activity; catalytic activity; N-acetyltransferase activity; transferase activity; transferase activity, transferring acyl groups; transferase activity, transferring acyl groups other than amino-acyl groups
Process: metabolic process

References:
PMID 9278503, PMID 16738553, PMID 8905232, PMID 1356970, PMID 2828880